Pathway: phospholipid metabolism
Organism: Anoxybacillus flavithermus (strain DSM 21510 / WK1)

Class: Lipid metabolism

Member: Phosphate acyltransferase, gene plsX (Aflv_1774), UniProt B7GGF3, EC 2.3.1.274
  a fatty acyl-[ACP] + phosphate = an acyl phosphate + holo-[ACP] [RHEA:42292]
  Location: Cytoplasm
  Evidence for the pathway: by sequence model
